Pathway: glycogen biosynthesis
Organism: Synechococcus sp. (strain RCC307)

Class: Glycan biosynthesis

Member: Glycogen synthase, gene glgA (SynRCC307_1144), UniProt A5GT38, EC 2.4.1.21
  [(1->4)-alpha-D-glucosyl](n) + ADP-alpha-D-glucose = [(1->4)-alpha-D-glucosyl](n+1) + ADP + H(+) [RHEA:18189]
  Evidence for the pathway: by sequence model
Member: 1,4-alpha-glucan branching enzyme GlgB, gene glgB (SynRCC307_0920), UniProt A5GSG4, EC 2.4.1.18
  Transfers a segment of a (1->4)-alpha-D-glucan chain to a primary hydroxy group in a similar glucan chain.
  Evidence for the pathway: by sequence model
